Kinetic measurements of one enzymatic reaction
Escherichia coli: Acyltransferases (EC 2.3.1), glmU (P0ACC7). Source: Dissection of the bifunctional Escherichia coli N-acetylglucosamine-1-phosphate uridyltransferase enzyme into autonomously functional domains and evidence that trimerization is absolutely required for glucosamine-1-phosphate acetyltransferase activity and cell growth (PMID 11084021).
  forward direction; recombinant; pH 7.4; kcat 170 s^-1
Escherichia coli: glucosamine-1-phosphate N-acetyltransferase (EC 2.3.1.157), glmU (P0ACC7). Source: Acetyltransfer precedes uridylyltransfer in the formation of UDP-N-acetylglucosamine in separable active sites of the bifunctional GlmU protein of Escherichia coli (PMID 8555230).
  forward direction; recombinant; pH 7.6; Km(UDPglucosamine) 0.0013 M, kcat/Km(UDPglucosamine) 2.5e+04 M^-1 s^-1, kcat 33 s^-1, concentration(Acetyl-CoA) 0.002 M

Reaction: Acetyl-CoA + UDPglucosamine <-> Coenzyme A + UDP-N-acetyl-D-glucosamine (SABIO-RK)